Proposed mechanisms underlying luminal FFA2 activation under normal conditions and cyclooxygenase (COX) inhibition in the duodenum
PMC5582879
